Organism: Homo sapiens

Regulation collected from pathway and interaction resources:
1. E2F4 (Transcription factor E2F4) regulates transcription of [this gene product] [HTRIdb; PMID 17531812]
2. Binding partners, no direction known: HMBOX1 [HuRI, IntAct; PMID 25416956, 32296183]; PUS10 [HINT, HuRI, IntAct; PMID 33961781, 32296183]

Intercellular roles and location: intracellular

Target: ABITRAM
Identifier: Q9NX38
Protein name: Protein Abitram